Curated chemical-gene interactions, Comparative Toxicogenomics Database
Organism: Cricetulus griseus

Effects on cell and tissue processes:
- the compound affects cellular response to UV-B, in CHO Cells (PMID 33562002)
- [the compound affects cellular response to UV-B] which results in decreased DNA modification, in CHO Cells (PMID 33562002)
- [the compound affects cellular response to UV-B] which results in decreased nucleotide-excision repair, in CHO Cells (PMID 33562002)
- [[the compound affects cellular response to UV-B] which results in decreased nucleotide-excision repair] which results in increased abundance of Pyrimidine Dimers, in CHO Cells (PMID 33562002)
- [the compound affects cellular response to UV-B] which results in increased negative regulation of mitotic cell cycle, in CHO Cells (PMID 33562002)

Compound: veliparib (MeSH C521013)
